Fe(III)-[cytochrome] (cpd42192) in ModelSEED biochemistry

Formed in:
- 2 H+ + Nitrate + 2 Fe(II)-[cytochrome] <=> H2O + Nitrite + 2 Fe(III)-[cytochrome] (rxn48794)
Consumed in:
- H2O + Niacin + 2 Fe(III)-[cytochrome] <=> 2 H+ + 6-Hydroxynicotinate + 2 Fe(II)-[cytochrome] (rxn49792)